PIK3R4 (phosphoinositide-3-kinase, regulatory subunit 4)
Signalling relations curated in SPIKE. Organism: Homo sapiens.

- Member of: PI3K subunits (family); hVps34 Complex I (complex); Beclin-1 complex (complex); Class III PI3K (complex); hVps34 Complex II (complex); hVPs34 Complex III (complex)
- Upstream: BECN1 activates (+) the regulation of PIK3C3 by PIK3R4, acting on PIK3R4 [Yan 2009, PMID 18957027]
- Upstream: UVRAG activates (+) the regulation of PIK3C3 by PIK3R4 by dephosphorylation, acting on PIK3R4 [Yan 2009, PMID 18957027]
- Downstream: PIK3R4 activates (+) PIK3C3 by physical interaction [Panaretou 1997, PMID 8999962]
- Interacts with: NFKBIA [PMID 14743216]; BAG6 (Y2H) [PMID 16169070]; NR2C2 [PMID 10094049]; UVRAG (IP) [PMID 20562859]; YWHAG (Y2H) [PMID 17145710]; YWHAB (Y2H) [PMID 15324660, 17145710]; NDUFB9 (Y2H) [PMID 16169070]; CDKN2B (Y2H) [PMID 16169070]; SLC38A3 (Y2H) [PMID 14667819]; MRPL42 (Y2H) [PMID 16169070]; PIK3C3 (IP) [PMID 20562859]; SDHAF2 (Y2H) [PMID 16169070]; TTR (Y2H) [PMID 16169070]; TAC3 (Y2H) [PMID 16169070]; DDX5 [PMID 7537265]; CCT5 (Y2H) [PMID 16169070]; MAN2A2 (Y2H) [PMID 16169070]; NIPSNAP3A (Y2H) [PMID 16169070]; TXNDC9 (Y2H) [PMID 16169070]; PLK2 (Y2H) [PMID 16169070]; SNAPIN (Y2H) [PMID 16169070]; HTT [PMID 15383276]; MAP1LC3C [PMID 20562859]; CIB1 [PMID 17254966]